SynGO synapse annotation of Scrn1
Organism: Rattus norvegicus
Type: Gene Ontology causal activity model
Rationale: Figure 1J, 1K. shRNA-mediated knock-down of SCRN1 in dissociated hippocampal neuron cultures results in impaired binding of a synaptotagmin antibody to the luminal region of synaptotagmin, which is only exposed to the extracellular media during synaptic vesicle cycling. Synaptic vesicle cycling was stimulated in neuronal cultures by applying 50 uM bicuculline for 10 min at 37°C. Antibody used was mouse anti-synaptotagmin (SySy, 105311, clone 604.2). 18/01/2021 Dnyanada: Using expansion microscopy, SCRN1knock-down demonstrates an altered ER nanoscale organization in terms of discontinuity of the ER tubules in axons, and overall less dense and irregular ER structures in axons, dendrites, and soma. FRAP experiments expressing SCRN1 knock-down also demonstrate discontinuous ER structures (~40% reduction in ER marker TagRFP-ER) indicating impaired ER dynamics. Based on this and the results from the synaptotagmin uptake assay (as described in the annotation), the term "regulation of synaptic vesicle cycle" was used.. Experimental description: Dissociated hippocampal and cortical neuron cultures were prepared from embryonic day 18 rat pups of mixed gender.
Gene products: Scrn1

Annotated activities:
1. activity of Scrn1 [RNAi, cell-based assay, wide-field fluorescence microscopy: PMID 31441084]
   part of: regulation of synaptic vesicle cycle (occurs in hippocampal formation) [PMID 31441084]